# two-component system, NtrC family, sensor histidine kinase HydH
KEGG ortholog K07709
Symbol: zraS, hydH
EC: 2.7.13.3

Pathways:
- Two-component system (map02020)

Genes in model organisms:
- Escherichia coli K-12 MG1655: zraS
